(S)-Dihydroorotate
KEGG compound C00337
Also called: (S)-4,5-Dihydroorotate; L-Dihydroorotate; L-Dihydroorotic acid; Dihydro-L-orotic acid

[Properties]
  Formula: C5H6N2O4
  Exact mass: 158.0328
  Mol weight: 158.11

[Reactions]
  (S)-Dihydroorotate + NADP+ <=> Orotate + NADPH + H+ (R01866, EC 1.3.1.15)
  (S)-Dihydroorotate + Fumarate <=> Orotate + Succinate (R01867, EC 1.3.98.1)
  (S)-Dihydroorotate + Quinone <=> Orotate + Hydroquinone (R01868, EC 1.3.5.2)
  (S)-Dihydroorotate + NAD+ <=> Orotate + H+ + NADH (R01869, EC 1.3.1.14)
  (S)-Dihydroorotate + H2O <=> N-Carbamoyl-L-aspartate (R01993, EC 3.5.2.3)

[Pathways]
  Pyrimidine metabolism (map00240)
  Metabolic pathways (map01100)
  Biosynthesis of cofactors (map01240)

[Modules]
  De novo pyrimidine biosynthesis, glutamine (+ PRPP) => UMP (M00051)

[Cross-references]
  CAS: 5988-19-2
  PubChem: 3630
  ChEBI: 17025
  KNApSAcK: C00007302
  PDB-CCD: DOR[PDBj]
  J-GLOBAL: J236.345C
